Text mining of the figure suggests these Homo sapiens genes: HDAC4, HDAC6, HDAC1, HDAC3, IK, DYRK3, MTOR, GABPA, NFE2L2, HDAC9, HDAC2, HDAC8, HDAC5, HDAC7, HDAC10, SIRT1, SIRT2, SIRT3, SIRT4, SIRT5, SIRT6, SIRT7, HDAC11, NFKB1, MAPK1, MAPK3, MAPK11, MAPK12, MAPK13, MAPK14, MAPK8, MAPK9, MAPK10

Caption: Gut microbiota-derived metabolites modulate cardiac metabolic function. A balanced diet promotes the production of SCFAs, which activate AMPK–SIRT1 signaling and improve mitochondrial efficiency, myocardial stress resistance, and endothelial function. In contrast, a diet rich in red meat and saturated fats increases TMAO levels, triggering NF-κB/MAPK pathways and promoting oxidative stress, chronic inflammation, and adverse cardiac remodeling. Arrows indicate the direction of pathway interactions, while red upward arrows (↑) indicate increased activation of the indicated signaling pathways. SCFAs (Short-chain Fatty Acids); TMAO (Trimethylamine N-oxide); AMPK (AMP-activated protein kinase); mTOR (Mammalian target of rapamycin); SIRT1 (Sirtuin1); HDAC (Histone deacetylase); NF-κB (Nuclear factor kappa-light-chain-enhancer of activated B cells); MAPK (Mitogen-activated protein kinase)
Paper: Nutritional Regulation of Cardiac Metabolism and Function: Molecular and Epigenetic Mechanisms and Their Role in Cardiovascular Disease Prevention. Lucia Capasso, et al. Nutrients. 2026 Jan;18(1). PMC12787921, F6
Pathway figure: Gut microbiota-derived metabolites modulate cardiac metabolic function
